FLOT2 (Homo sapiens): relations recorded in PhosphoSitePlus

FLOT2 has its phosphorylation controlled by FYN [PMID 18180459, 19258392, 25159151, 25814448, 36470425].